OptFlux repository model iLB1027: Carotenoid biosynthesis
Organism: an organism that the file does not name
21 reactions and 18 genes.
The model file names no subsystems; reactions are grouped by the subsystem or pathway that their identifiers have in BiGG, VMH, KEGG or MetaCyc, so a group may be only a fragment of its pathway.

1. phytoene synthase
   2 Geranylgeranyl diphosphate -> 2 Diphosphate + all-trans-Phytoene  (chloroplast)
   Genes: G_305755

2. phytoene desaturase (1)
   Plastoquinone-9 + all-trans-Phytoene <-> Plastoquinol-9 + all-trans-Phytofluene  (chloroplast)
   Genes: G_303973 or G_301087

3. phytoene desaturase (2)
   all-trans-Phytofluene + Plastoquinone-9 <-> Plastoquinol-9 + all-trans-zeta-Carotene  (chloroplast)
   Genes: G_303973 or G_301087

4. zeta-carotene desaturase
   neurosporene + 2 H2O + Plastoquinone-9 <-> Plastoquinol-9 + all-trans-zeta-Carotene + Oxygen  (chloroplast)
   Genes: G_305004

5. Neurosporene oxidoreductase
   2 H2O + Plastoquinone-9 + Lycopene <-> Plastoquinol-9 + neurosporene + Oxygen  (chloroplast)
   Genes: G_305004

6. Phytoene:plastoquinone oxidoreductase
   2 Plastoquinone-9 + all-trans-Phytoene -> 2 Plastoquinol-9 + 9,15,9-tricis-zeta-Carotene  (chloroplast)
   Genes: G_303973 or G_301087

7. Zeta-carotene isomerase
   9,15,9-tricis-zeta-Carotene -> 9,9-dicis-zeta-Carotene  (chloroplast)
   Genes: G_303408

8. Zeta-carotene desaturase
   9,9-dicis-zeta-Carotene + 2 Plastoquinone-9 -> 2 Plastoquinol-9 + 7,9,7,9-tetracis-Lycopene  (chloroplast)
   Genes: G_305004

9. Prolycopene isomerase
   7,9,7,9-tetracis-Lycopene -> Lycopene  (chloroplast)
   Genes: (((G_302529 or G_309910) or G_304654) or G_300876) or G_307980

10. 4-step phytoene desaturase
   4 Plastoquinone-9 + all-trans-Phytoene -> 4 Plastoquinol-9 + Lycopene  (chloroplast)
   Genes: G_305621

11. Lycopene cyclase (beta-carotene producing)
   gamma-Carotene -> beta-Carotene  (chloroplast)
   Genes: G_300741

12. Beta-carotene, NADH:oxygen 3-oxidoreductase (zeaxanthin forming)
   2 H+ + beta-Carotene + 2 NADH + 2 Oxygen -> 2 H2O + 2 NAD+ + Zeaxanthin  (chloroplast)
   Genes: G_307692

13. Zeaxanthin epoxidase (NADPH)
   H+ + Zeaxanthin + Oxygen + NADPH -> Antheraxanthin + H2O + NADP+  (chloroplast)
   Genes: G_305716 or G_308091

14. Antheraxanthin epoxidase (NADPH)
   Antheraxanthin + H+ + Oxygen + NADPH -> H2O + Violaxanthin + NADP+  (chloroplast)
   Genes: G_305716 or G_308091

15. Violaxanthin de-epoxidase
   L-Ascorbate [thylakoid lumen] + H+ [thylakoid lumen] + Violaxanthin [chloroplast] -> H2O [thylakoid lumen] + Antheraxanthin [chloroplast] + Dehydroascorbate [thylakoid lumen]
   Genes: (G_303648 or G_306066) or G_301931

16. Antheraxanthin de-epoxidase
   L-Ascorbate [thylakoid lumen] + Antheraxanthin [chloroplast] + H+ [thylakoid lumen] -> H2O [thylakoid lumen] + Dehydroascorbate [thylakoid lumen] + Zeaxanthin [chloroplast]
   Genes: (G_303648 or G_306066) or G_301931

17. Neoxanthin synthase
   Neoxanthin <-> Violaxanthin  (chloroplast)

18. Diadinoxanthin synthase
   Neoxanthin -> Diadinoxanthin + H2O  (chloroplast)

19. Diadinoxanthin de-epoxidase
   Diadinoxanthin [chloroplast] + L-Ascorbate [thylakoid lumen] + H+ [thylakoid lumen] -> N-octadecanoylsphinganine [chloroplast] + H2O [thylakoid lumen] + Dehydroascorbate [thylakoid lumen]
   Genes: (G_303648 or G_306066) or G_301931

20. Diatoxanthin epoxidase (NADPH)
   N-octadecanoylsphinganine + H+ + Oxygen + NADPH -> Diadinoxanthin + H2O + NADP+  (chloroplast)
   Genes: G_305716 or G_308091

21. Fucoxanthin synthase
   Neoxanthin + H+ + Acetyl-CoA + Oxygen + NADPH -> CoA + H2O + Fucoxanthin + NADP+  (chloroplast)